1,5-benzothiazepine
Homo sapiens, Comparative Toxicogenomics Database, MeSH C106746

1,5-benzothiazepine analog results in increased expression of mRNA:
- CYP2B6, CYP3A4 (PMID 21315811)

1,5-benzothiazepine analog results in decreased activity of protein:
- NR1I3 (PMID 21315811)

1,5-benzothiazepine analog results in increased activity of protein alternative form:
- NR1I3 (PMID 21315811)

Interactions in context:
- [1,5-benzothiazepine analog co-treated with RXRA] results in increased activity of NR1I2 protein (PMID 21315811)
- 1,5-benzothiazepine analog promotes the reaction [[Rifampin co-treated with RXRA] results in increased activity of NR1I2 protein] (PMID 21315811)
- 1,5-benzothiazepine analog inhibits the reaction [4-nonylphenol results in increased activity of NR1I3 protein] (PMID 21315811)
- 1,5-benzothiazepine analog inhibits the reaction [PK 11195 results in decreased activity of NR1I3 protein] (PMID 21315811)
